Reaction: H+ + NADPH + 20alpha-Isocortisol <-> Unknown + NADP+ (SABIO-RK)

Homo sapiens: aldehyde reductase (EC 1.1.1.21), AKR1B1 (P15121). Source: Purification and characterization of human-brain aldose reductase (PMID 6814912).
  H+ + 20alpha-Isocortisol + NADPH => Unknown + NADP+; tissue brain; rate law Michaelis-Menten; pH 7, 25 °C; Km(20alpha-Isocortisol) 0 to 1e-06 M, kcat 0.64 s^-1, concentration(NADPH) 8e-05 M